Reaction: Lysophosphatidylcholine (homo sapiens) (MNXM1108001) + (11E-octadecenoyl)-cholesterol (MNXM169520) = cholesterol (MNXM726122) + phosphatidylcholine(1+) (MNXM726687)
Not balanced or not checked.
Compounds:
- Lysophosphatidylcholine (homo sapiens) (MNXM1108001; biggM:lpchol_hs), C9H20NO7P*, charge 1, SMILES [*]C(=O)OC[C@@H](O)COP(=O)(O)OCC[N+](C)(C)C
- (11E-octadecenoyl)-cholesterol (MNXM169520; chebi:234184), C45H78O2, charge 0, SMILES CCCCCC/C=C/CCCCCCCCCC(=O)O[C@H]1CC[C@@]2(C)C(=CC[C@H]3[C@@H]4CC[C@H]([C@H](C)CCCC(C)C)[C@@]4(C)CC[C@@H]32)C1
- cholesterol (MNXM726122; chebi:16113), C27H46O, charge 0, SMILES CC(C)CCC[C@@H](C)[C@H]1CC[C@H]2[C@@H]3CC=C4C[C@@H](O)CC[C@]4(C)[C@H]3CC[C@]12C
- phosphatidylcholine(1+) (MNXM726687; chebi:49183), C10H19NO8P*2, charge 1, SMILES [*]C(=O)OCC(COP(=O)(O)OCC[N+](C)(C)C)OC([*])=O

The same reaction in each source database:
- BiGG: Lysophosphatidylcholine (homo sapiens) + 1-Vaccenoyl-Cholesterol, Cholesterol-Ester (18:1, Delta 11) = Chsterol c + Phosphatidylcholine (homo sapiens)

Names: Lecithin-Cholesterol Acyltransferase, Formation of Cholesterol-Ester (18:1)

Source identifiers: BiGG LCAT25e
MetaNetX MNXR159114
